MNXR192955: reaction in the MetaNetX namespace

Reaction: microcin B17 (MNXM1132224) + C-terminal proteinogenic amino-acid residue (MNXM729060) = microcin B17 precursor peptide containing azole residues (MNXM1134070) + H2O (WATER)
Mass and charge balanced.
Compounds:
- microcin B17 (MNXM1132224; metacycM:CPD-22805), C118H156N48O45S4, charge 0, SMILES CC[C@H](C)[C@H](NC(=O)CNC(=O)[C@@H]([NH3+])C(C)C)C(=O)NCC(=O)NCC(=O)NCC(=O)NCC(=O)NCC(=O)NCC(=O)NCC(=O)NCC(=O)NCC(=O)NCC1=NC(C2=NC(C(=O)NCC(=O)NCC(=O)N[C@@H](CCC(N)=O)C(=O)NCC(=O)NCC(=O)NCC3=NC(C(=O)NCC(=O)NCC4=CSC(C(=O)N[C@@H](CO)C(=O)N[C@@H](CC(N)=O)C(=O)NCC5=NC(C6=NC(C(=O)NCC(=O)NCC(=O)N[C@@H](CC(N)=O)C(=O)NCC(=O)NCC7=NC(C(=O)NCC(=O)NCC8=NC(C(=O)NCC(=O)N[C@@H](CO)C(=O)N[C@H](CC9=CNC=N9)C(=O)N[C@@H](C(=O)[O-])[C@@H](C)CC)=CO8)=CO7)=CO6)=CS5)=N4)=CS3)=CS2)=CO1
- C-terminal proteinogenic amino-acid residue (MNXM729060; chebi:90782), C2H2NO2*2, charge -1, SMILES [*]N[C@@H]([*])C(=O)[O-]
- microcin B17 precursor peptide containing azole residues (MNXM1134070; metacycM:CPD-22802), C120H156N49O46S4*2, charge -1, SMILES [*]N[C@@H]([*])C(=O)N[C@H](C(=O)NCC(=O)N[C@H](C(=O)NCC(=O)NCC(=O)NCC(=O)NCC(=O)NCC(=O)NCC(=O)NCC(=O)NCC(=O)NCC(=O)NCC1=NC(C2=NC(C(=O)NCC(=O)NCC(=O)N[C@@H](CCC(N)=O)C(=O)NCC(=O)NCC(=O)NCC3=NC(C(=O)NCC(=O)NCC4=CSC(C(=O)N[C@@H](CO)C(=O)N[C@@H](CC(N)=O)C(=O)NCC5=NC(C6=NC(C(=O)NCC(=O)NCC(=O)N[C@@H](CC(N)=O)C(=O)NCC(=O)NCC7=NC(C(=O)NCC(=O)NCC8=NC(C(=O)NCC(=O)N[C@@H](CO)C(=O)N[C@H](CC9=CNC=N9)C(=O)N[C@@H](C(=O)[O-])[C@@H](C)CC)=CO8)=CO7)=CO6)=CS5)=N4)=CS3)=CS2)=CO1)[C@@H](C)CC)C(C)C
- H2O (WATER; mnx:WATER), H2O, charge 0, SMILES [H]O[H]
EC numbers: 3.4.24

The same reaction in each source database:
- MetaCyc RXN-21204: microcin B17 precursor peptide containing azole residues + H2O => a peptide + microcin B17
